# PSMD10 (proteasome 26S subunit, non-ATPase 10)

Organism: Homo sapiens
Source: CollecTRI2
Regulator class: candidate transcription cofactor
Content: signed links from curated resources and from text mining of abstracts (ExTRI2); counts in brackets are statements of an increase or a decrease

Activated targets (46):
- XIAP (X-linked inhibitor of apoptosis): ExTRI2; PMID 35378311
- EPCAM (epithelial cell adhesion molecule): ExTRI2; PMID 28777492, 36863098, 19723880, 35616387, 36478911, 33066684
- MDM2 (MDM2 proto-oncogene): ExTRI2 (3 up, 1 down); PMID 16177571, 19287195, 27660672, 22230478, 32775187
- HK2 (hexokinase 2): ExTRI2; PMID 30503555
- BMI1 (BMI1 proto-oncogene, polycomb ring finger): ExTRI2 (2 up, 0 down); PMID 30513515, 28777492
- NONO (non-POU domain containing octamer binding): ExTRI2; PMID 36776524
- SLC2A1 (solute carrier family 2 member 1): ExTRI2; PMID 30503555
- AR (androgen receptor): ExTRI2; PMID 36776524
- STAT3 (signal transducer and activator of transcription 3): ExTRI2 (4 up, 0 down); PMID 35038312, 28777492, 28160571
- CDK2 (cyclin dependent kinase 2): ExTRI2; PMID 20483533
- CCNA2 (cyclin A2): ExTRI2 (2 up, 0 down); PMID 20483533, 32437796
- RAB21 (RAB21, member RAS oncogene family): ExTRI2; PMID 25661869
- ATG7 (autophagy related 7): ExTRI2 (3 up, 0 down); PMID 25905985, 30323972
- VEGFA (vascular endothelial growth factor A): ExTRI2 (2 up, 0 down); PMID 23508981, 23376718
- CDK4 (cyclin dependent kinase 4): ExTRI2 (2 up, 0 down); PMID 20483533, 21750653, 16177571
- BCL2 (BCL2 apoptosis regulator): ExTRI2 (2 up, 0 down); PMID 21287809, 19723880
- ABCB1 (ATP binding cassette subfamily B member 1): ExTRI2 (2 up, 0 down); PMID 21287809
- TNFAIP3 (TNF alpha induced protein 3): ExTRI2; PMID 35378311
- CCL24 (C-C motif chemokine ligand 24): ExTRI2; PMID 32051393
- GPX4 (glutathione peroxidase 4): ExTRI2 (2 up, 0 down); PMID 38081931
- SLC1A5 (solute carrier family 1 member 5): ExTRI2; PMID 30503555
- GLS (glutaminase): ExTRI2; PMID 30503555
- ERBB2 (erb-b2 receptor tyrosine kinase 2): ExTRI2; PMID 20495541, 31448887, 28806065, 30968147, 23527120, 29977173, 29959035
- CXCL8 (C-X-C motif chemokine ligand 8): ExTRI2; PMID 23576566
- THY1 (Thy-1 cell surface antigen): ExTRI2; PMID 21735473
- TIGAR (TP53 induced glycolysis regulatory phosphatase): ExTRI2; PMID 36114745
- POU5F1 (POU class 5 homeobox 1): ExTRI2; PMID 23508981
- BIRC3 (baculoviral IAP repeat containing 3): ExTRI2; PMID 35378311, 29883699
- IGFBP5 (insulin like growth factor binding protein 5): ExTRI2 (2 up, 0 down); PMID 18161051
- E2F1 (E2F transcription factor 1): ExTRI2; PMID 15940635
- YAP1 (Yes1 associated transcriptional regulator): ExTRI2 (2 up, 0 down); PMID 31678253, 35810157
- PKM (pyruvate kinase M1/2): ExTRI2; PMID 30503555
- MYC (MYC proto-oncogene, bHLH transcription factor): ExTRI2 (3 up, 0 down); PMID 30503555, 30513515
- BIRC2 (baculoviral IAP repeat containing 2): ExTRI2; PMID 35378311
- LDHA (lactate dehydrogenase A): ExTRI2; PMID 30503555
- NANOG (Nanog homeobox): ExTRI2; PMID 23508981
- RAC1 (Rac family small GTPase 1): ExTRI2; PMID 22890318
- VIM (vimentin): ExTRI2 (2 up, 0 down); PMID 24751719, 27992365
- CTNNB1 (catenin beta 1): ExTRI2 (2 up, 0 down); PMID 24751719, 30503555, 35378311
- RELA (RELA proto-oncogene, NF-kB subunit): ExTRI2; PMID 35378311
- AKT1 (AKT serine/threonine kinase 1): ExTRI2 (3 up, 2 down); PMID 28653901, 20628200, 30115976, 16537421
- PCNA (proliferating cell nuclear antigen): ExTRI2 (2 up, 0 down); PMID 20483533, 28653901
- CCND1 (cyclin D1): ExTRI2 (3 up, 0 down); PMID 20483533, 26364616, 28653901, 32437796
- IL6 (interleukin 6): ExTRI2 (2 up, 0 down); PMID 24037855, 30513515
- TWIST2 (twist family bHLH transcription factor 2): ExTRI2; PMID 24751719
- MMP2 (matrix metallopeptidase 2): ExTRI2 (2 up, 0 down); PMID 35038312

Repressed targets (25):
- BAX (BCL2 associated X, apoptosis regulator): ExTRI2 (0 up, 3 down); PMID 23100276, 21287809
- CASP2 (caspase 2): ExTRI2; PMID 17502107
- CASP3 (caspase 3): ExTRI2; PMID 37655681
- CASP9 (caspase 9): ExTRI2; PMID 37655681
- CDH1 (cadherin 1): ExTRI2 (1 up, 2 down); PMID 27992365, 24751719, 24337075
- CDKN1A (cyclin dependent kinase inhibitor 1A): ExTRI2; PMID 23100276
- CEBPA (CCAAT enhancer binding protein alpha): ExTRI2; PMID 33746747
- CELF1 (CUGBP Elav-like family member 1): ExTRI2 (0 up, 2 down); PMID 28559429, 33746747
- COL11A2 (collagen type XI alpha 2 chain): ExTRI2; PMID 37655681
- DCTN6 (dynactin subunit 6): ExTRI2 (0 up, 2 down); PMID 20483533, 28653901
- GLI1 (GLI family zinc finger 1): ExTRI2 (1 up, 1 down); PMID 34089292
- HIF1A (hypoxia inducible factor 1 subunit alpha): ExTRI2; PMID 24337075, 26364616
- HIF1AN (hypoxia inducible factor 1 subunit alpha inhibitor): ExTRI2; PMID 23376718
- HNF4A (hepatocyte nuclear factor 4 alpha): ExTRI2 (0 up, 2 down); PMID 21735473, 33746747
- MAPK14 (mitogen-activated protein kinase 14): ExTRI2; PMID 19729910
- MAPK8 (mitogen-activated protein kinase 8): ExTRI2; PMID 29126898
- PGP (phosphoglycolate phosphatase): ExTRI2; PMID 19235584
- PTEN (phosphatase and tensin homolog): ExTRI2 (0 up, 2 down); PMID 26364616
- PTK2B (protein tyrosine kinase 2 beta): ExTRI2; PMID 30115976
- RB1 (RB transcriptional corepressor 1): ExTRI2 (0 up, 2 down); PMID 16581249, 17896003, 17292836
- SIRT1 (sirtuin 1): ExTRI2; PMID 17904523
- SLC7A11 (solute carrier family 7 member 11): ExTRI2 (1 up, 1 down); PMID 38081931
- SLTM (SAFB like transcription modulator): ExTRI2; PMID 30930049
- TP53 (tumor protein p53): ExTRI2 (1 up, 13 down); PMID 16581249, 16177571, 20483533, 25231260, 19287195, 28653901, 16023592, 38081931 and 9 more
- TWIST1 (twist family bHLH transcription factor 1): ExTRI2 (1 up, 1 down); PMID 27992365, 30115976

Targets with no sign in the literature, given a positive sign by the database's default rules (4):
- FAP (fibroblast activation protein alpha): ExTRI2; PMID 37641405
- NFE2L2 (NFE2 like bZIP transcription factor 2): ExTRI2; PMID 27091842
- PSMB9 (proteasome 20S subunit beta 9): ExTRI2; PMID 29883699
- RHOA (ras homolog family member A): ExTRI2; PMID 20628200
